Organism: Helicobacter pylori (strain ATCC 700392 / 26695) (Campylobacter pylori)

Sub-pathway: L-isoleucine from 2-oxobutanoate
Step 2 of 4: Ketol-acid reductoisomerase (NADP(+)), gene ilvC (HP_0330), UniProt O25097, EC 1.1.1.86
  (2R)-2,3-dihydroxy-3-methylbutanoate + NADP(+) = (2S)-2-acetolactate + NADPH + H(+) [RHEA:22068]
  (2R,3R)-2,3-dihydroxy-3-methylpentanoate + NADP(+) = (S)-2-ethyl-2-hydroxy-3-oxobutanoate + NADPH + H(+) [RHEA:13493]
  Cofactors: Mg(2+)
  Function: Involved in the biosynthesis of branched-chain amino acids (BCAA). Catalyzes an alkyl-migration followed by a ketol-acid reduction of (S)-2-acetolactate (S2AL) to yield (R)-2,3-dihydroxy-isovalerate. In the isomerase reaction, S2AL is rearranged via a Mg-dependent methyl migration to produce 3-hydroxy-3-methyl-2-ketobutyrate (HMKB). In the reductase reaction, this 2-ketoacid undergoes a metal-dependent reduction by NADPH to yield (R)-2,3-dihydroxy-isovalerate.
  Evidence for the pathway: by sequence model
Step 4 of 4: Branched-chain-amino-acid aminotransferase, gene ilvE (HP_1468), UniProt O26004, EC 2.6.1.42
  L-leucine + 2-oxoglutarate = 4-methyl-2-oxopentanoate + L-glutamate [RHEA:18321]
  L-isoleucine + 2-oxoglutarate = (S)-3-methyl-2-oxopentanoate + L-glutamate [RHEA:24801]
  L-valine + 2-oxoglutarate = 3-methyl-2-oxobutanoate + L-glutamate [RHEA:24813]
  Cofactors: pyridoxal 5'-phosphate
  Function: Acts on leucine, isoleucine and valine.

Pathway: L-isoleucine biosynthesis (amino-acid biosynthesis) in Helicobacter pylori (strain ATCC 700392 / 26695) (Campylobacter pylori).
